# DAW1
Organism: Homo sapiens
Identifier: Q8N136
Protein name: Dynein assembly factor with WD repeat domains 1

Regulation collected from pathway and interaction resources:
AR (Androgen receptor) regulates transcription of DAW1 [HTRIdb; PMID 20610535]
E2F4 (Transcription factor E2F4) regulates transcription of DAW1 [HTRIdb; PMID 17531812]

Intercellular roles and location: ecm, extracellular, intracellular